NKX6-1: pathway-derived functional interactions
Reactome functional interaction network. Organism: Homo sapiens.

NKX6-1 is acted on by [expression control] CTBP2, SUZ12.